MNXR187643: formate:CoB-CoM heterodisulfide,ferredoxin reductase

Reaction: coenzyme M-coenzyme B heterodisulfide (MNXM1145) + 2 formate (MNXM39) + 2 Oxidized-ferredoxins (MNXM588581) = 2 CO2 (MNXM13) + coenzyme M (MNXM399) + 2 Reduced-ferredoxins (MNXM681091) + coenzyme B (MNXM921)
Mass and charge balanced.
Compounds:
- coenzyme M-coenzyme B heterodisulfide (MNXM1145; chebi:58411), C13H22NO10PS3, charge -4, SMILES C[C@@H](OP(=O)([O-])[O-])[C@H](NC(=O)CCCCCCSSCCS(=O)(=O)[O-])C(=O)[O-]
- formate (MNXM39; chebi:15740), CHO2, charge -1, SMILES [H]C(=O)[O-]
- Oxidized-ferredoxins (MNXM588581; seedM:cpd27757), Fe2S2*8, charge 6, SMILES [*][*][Fe+3]1([*][*])S[Fe+3]([*][*])([*][*])S1
- CO2 (MNXM13; chebi:16526), CO2, charge 0, SMILES O=C=O
- coenzyme M (MNXM399; chebi:58319), C2H5O3S2, charge -1, SMILES O=S(=O)([O-])CCS
- Reduced-ferredoxins (MNXM681091; seedM:cpd28082), Fe2S2*8, charge 5, SMILES [*][*][Fe+2]1([*][*])S[Fe+3]([*][*])([*][*])S1
- coenzyme B (MNXM921; chebi:58596), C11H19NO7PS, charge -3, SMILES C[C@@H](OP(=O)([O-])[O-])[C@H](NC(=O)CCCCCCS)C(=O)[O-]
EC numbers: 1.8.98.6 (formate:CoB-CoM heterodisulfide,ferredoxin reductase)

The same reaction in each source database:
- ModelSEED rxn47799: 2 CO2 + CoM + HTP + 2 Reduced-ferredoxins = 2 Formate + CoM-S-S-CoB + 2 Oxidized-ferredoxins
